Epididymis
Organism: Homo sapiens
Source: UniProt tissue, tissue

Members (49):
- ADAMTSL3, ATP6V0E2, BSPH1, BTRC, CAND2, CLDN8, CLPSL1, CRISP2, CRISP3, CST3, CST5, CST9, DCXR, DEFB106B, DEFB114, DHDDS, EDDM3A, EDDM3B, ENPP1, EPPIN, EXOC3, GNA15, GPX5, GREB1L, LCN6, LYZL2, LYZL4, LYZL6, NMBR, NPC2, NTN1, NWD1, PFN1, PRAP1, PSD3, PTGDS, RHOXF1, RNASE9, SEMG2, SLC22A16, SLC50A1, SORD, SPACA3, SPINK2, TAGLN2, UBE2NL, WFDC12, WFDC2, WFDC6